Serine/threonine-protein kinase PRP4 homolog (gene PRPF4B, UniProt Q08DZ2, BMDBP01182)

Organism: Bos taurus
Type: enzyme
EC: 2.7.11.1
General function: Involved in ATP binding
Specific function: Has a role in pre-mRNA splicing. Phosphorylates SF2/ASF (By similarity).

Associated metabolites
ADP